Possible Homo sapiens genes, matched automatically to the figure's text: TBC1D9, CYP3A5, CD9, NR1I2, CYP3A4

Caption: Proposed model for the SXR-mediated response to irinotecan in colon cancer cells. In LS180 cells, CPT-11 is metabolized to SN-38 by the carboxylesterases (CE). SN-38 induces the activation of SXR. Consequently, the transcription factor is recruited to the CYP3A4 and CYP3A5 promoter and upregulates the expression of these genes. SXR also constitutively activates MDR1 and MRP1 expression. As a feedback loop, CYP3A4, CYP3A5 and the transporters reduce the concentration of active irinotecan inside the cell, which favors cell proliferation. As a consequence, we propose that the combined detection of SXR together with a high expression of CYP3A4 should help to define in advance the subsets of tumors that will fail to respond to chemotherapy based on irinotecan treatment.
Paper: Irinotecan induces steroid and xenobiotic receptor (SXR) signaling to detoxification pathway in colon cancer cells. Agnes Basseville, et al. Mol Cancer. 2011;10:80-80. PMC3144021, F7
Pathway figure: Proposed model for the SXR-mediated response to irinotecan in colon cancer cells
